Hirudins
Mus musculus, Comparative Toxicogenomics Database, MeSH D006629

Interactions in context:
- [Hirudins binds to and results in decreased activity of F2 protein] which results in increased chemical synthesis of Progesterone (PMID 22207716)
- Hirudins inhibits the reaction [Glucose results in increased expression of and results in increased cleavage of GSDMD protein] (PMID 34212273)
- Hirudins inhibits the reaction [[Lipopolysaccharides co-treated with Adenosine Triphosphate] results in increased expression of and results in increased cleavage of GSDMD protein] (PMID 34212273)
- Hirudins inhibits the reaction [Streptozocin results in increased expression of and results in increased cleavage of GSDMD protein] (PMID 34212273)
- Hirudins inhibits the reaction [Streptozocin results in increased expression of GSDMD mRNA] (PMID 34212273)
- Hirudins inhibits the reaction [Glucose results in increased secretion of IL18 protein] (PMID 34212273)
- Hirudins inhibits the reaction [[Lipopolysaccharides co-treated with Adenosine Triphosphate] results in increased secretion of IL18 protein] (PMID 34212273)
- Hirudins inhibits the reaction [Streptozocin results in increased expression of IL18 protein] (PMID 34212273)
- Hirudins inhibits the reaction [Glucose results in increased secretion of IL1B protein] (PMID 34212273)
- Hirudins inhibits the reaction [[Lipopolysaccharides co-treated with Adenosine Triphosphate] results in increased secretion of IL1B protein] (PMID 34212273)
- Hirudins inhibits the reaction [Streptozocin results in increased expression of IL1B protein] (PMID 34212273)
- Hirudins inhibits the reaction [Glucose results in increased expression of IRF2 mRNA] (PMID 34212273)
- Hirudins inhibits the reaction [[Lipopolysaccharides co-treated with Adenosine Triphosphate] results in increased expression of IRF2 mRNA] (PMID 34212273)
- Hirudins inhibits the reaction [Streptozocin results in increased expression of IRF2 mRNA] (PMID 34212273)

Effects on cell and tissue processes:
- Hirudins inhibits the reaction [Glucose results in increased apoptotic process], in Kidney Glomerulus, Epithelial Cells, Cells, Cultured (PMID 34212273)
